Regulog: T-box(Phe) - Streptococcaceae
Species: Streptococcaceae
Database: RegPrecise 3
Biological process: Amino acid metabolism
Effector: Phe-tRNA
Regulator family: RF00230
Regulator type: RNA regulatory element
Genomes: Streptococcus pyogenes M1 GAS (2 genes); Streptococcus pneumoniae TIGR4 (3 genes); Streptococcus agalactiae 2603V/R (3 genes); Streptococcus mutans UA159 (3 genes); Streptococcus uberis 0140J (3 genes); Lactococcus lactis subsp. cremoris SK11 (2 genes); Lactococcus lactis subsp. lactis Il1403 (2 genes); Streptococcus thermophilus CNRZ1066 (3 genes); Streptococcus mitis B6 (3 genes); Streptococcus sanguinis SK36 (3 genes); Streptococcus suis 05ZYH33 (3 genes); Streptococcus gordonii str. Challis substr. CH1 (3 genes); Streptococcus dysgalactiae subsp. equisimilis GGS_124 (2 genes); Streptococcus equi subsp. zooepidemicus MGCS10565 (2 genes); Streptococcus gallolyticus UCN34 (3 genes)

Regulated gene orthologs, most conserved first:
- pheS (Phenylalanyl-tRNA synthetase alpha chain (EC 6.1.1.20)): 15 of 15 genomes (SPy_0768, SP_0579, SAG0869, SMU.1512, SUB0678, LACR_2201, L0354, str1294, smi_1803, SSA_0912, SSU05_1152, SGO_0859, SDEG_0733, Sez_0805, GALLO_0799)
- pheT (Phenylalanyl-tRNA synthetase beta chain (EC 6.1.1.20)): 15 of 15 genomes (SPy0769, SP_0581, SAG0871, SMU.1510, SUB0680, LACR_2200, L0355, str1292, smi_1801, SSA_0914, SSU05_1150, SGO_0861, SDEG_0734, Sez_0806, GALLO_0801)
- paiA (acetyltransferase, GNAT family): 10 of 15 genomes (SP_0580, SAG0870, SMU.1511c, SUB0679, str1293, smi_1802, SSA_0913, SSU05_1151, SGO_0860, GALLO_0800)
